Complex: BUG1-GRH1 complex
Organism: Saccharomyces cerevisiae S288C
Complex Portal accession: CPX-1125

Appears to play a role in the tethering of COPII (CPX-2523), though an interaction with Sec23/24, and thus formation of the cis-Golgi and endoplasmic reticulum to Golgi vesicle-mediated transport. The complex is anchored to membranes through an acetylated amino-terminal region in Grh1.

Gene Ontology: Golgi organization (GO:0007030); cis-Golgi network membrane (GO:0033106); COPII vesicles tethering complex (GO:0106103)

Components:
1. GRH1 (GRASP65 homolog protein 1, UniProt Q04410)
2. BUG1 (Binder of USO1 and GRH1 protein 1, UniProt Q12191)

Evidence: physical interaction evidence used in manual assertion (ECO:0000353); intact:EBI-14061175
References: PMID 21482742